Caption: (A) Integration of the metabolic pathways altered by LRM treatment in Caenorhabditis elegans. In this path map, red represents upregulated metabolites and green represents downregulated metabolites (B) Feruloyl Putrescine; (C) N1, N10-dicaffeoyl-spermidine
Paper: Anti-aging activities of an ethanolic extract of Lycium ruthenicum in Caenorhabditis elegans based on metabonomic analysis. Boya Cui, et al. Front Pharmacol. 2025;16(NA). PMC11903438, F9
Pathway figure: Integration of the metabolic pathways altered by LRM treatment in Caenorhabditis elegans
